tetrahydrodeoxycorticosterone
Homo sapiens, Comparative Toxicogenomics Database, MeSH C009413

Interactions in context:
- AKR1C1 protein affects the oxidation of tetrahydrodeoxycorticosterone (PMID 12604236)
- AKR1C2 protein affects the oxidation of tetrahydrodeoxycorticosterone (PMID 12604236)
- AKR1C4 protein affects the oxidation of tetrahydrodeoxycorticosterone (PMID 12604236)
